Regulon: TyrR regulon
Species: Vibrio harveyi ATCC BAA-1116
Database: RegPrecise 3
Biological process: Aromatic amino acid metabolism
Effector: Tyrosine; Phenylalanine
Regulator family: TyrR
Regulator locus tag: VIBHAR_01919
Regulog: TyrR - Vibrionales
Regulator type: Transcription factor
Regulation mode: activator (repressor)
Size: 11 genes in 6 operons
Method: comparative genomics reconstruction; positions are relative to the first gene's start codon

Regulated operons:
- COG0733. Site: GTGTACATTAATATTTACAC at -136 (score 5.9). Genes: COG0733 (VIBHAR_02692): Predicted 4-Hydroxyphenylpyruvate transporter, SNF family.
- aroF-tyrA. Sites: ATGTAAATTAAAATTTACAC at -139 (score 6.4); GTGTAAACATAAATATACAG at -29 (score 6). Genes: aroF (VIBHAR_00992): 2-keto-3-deoxy-D-arabino-heptulosonate-7-phosphate synthase (EC 2.5.1.54); tyrA (VIBHAR_00993): Chorismate mutase I (EC 5.4.99.5) / Cyclohexadienyl dehydrogenase (EC 1.3.1.12)(EC 1.3.1.43).
- tyrP. Sites: GTGTATAAAATAGTTTACAC at -287 (score 5.5); CTGTAAAGATAAATATACAA at -139 (score 5.2). Genes: tyrP (VIBHAR_02530): tyrosine-specific transport protein.
- acsA. Site: GTGTAACATTTTCTTTACAT at -130 (score 4.9). Genes: acsA (VIBHAR_05420): Acetoacetyl-CoA synthetase (EC 6.2.1.16).
- phhA-phhB. Site: ATGTAAAGAAAATGTTACAC at -111 (score 6.1). Genes: phhA (VIBHAR_05421): Phenylalanine-4-hydroxylase (EC 1.14.16.1); phhB (VIBHAR_05422): Pterin-4-alpha-carbinolamine dehydratase (EC 4.2.1.96).
- hpd-hmgA-hmgC-hmgB. Site: CTGTAACATAAATTTTACAA at -147 (score 5.2). Genes: hpd (VIBHAR_02177): 4-hydroxyphenylpyruvate dioxygenase (EC 1.13.11.27); hmgA (VIBHAR_02178): Homogentisate 1,2-dioxygenase (EC 1.13.11.5); hmgC (VIBHAR_02179): Fumarylacetoacetase (EC 3.7.1.2); hmgB (VIBHAR_02180): Maleylacetoacetate isomerase (EC 5.2.1.2).
